Caption: Canonical and non-canonical (Abl) Notch signaling pathways. A, co-activator; CSL, CBF, Su(H), Lag3; DSL, Delta, Serrate, Lag2; R, co-repressor; S1, S2, S3 and S4, Notch cleavage sites in the canonical signaling pathway; TACE, tumor necrosis factor alpha converting enzyme.
Paper: The role of the Notch pathway in healthy and osteoarthritic articular cartilage: from experimental models to ex vivo studies. Nadia Sassi, et al. Arthritis Res Ther. 2011;13(2):208-208. PMC3132010, F2
Pathway figure: Canonical and non-canonical (Abl) Notch signaling pathways
